Pathway figure: Altered Root Growth, Auxin Metabolism and Distribution in Arabidopsis thaliana Exposed to Salt and Osmotic Stress
Paper: Altered Root Growth, Auxin Metabolism and Distribution in Arabidopsis thaliana Exposed to Salt and Osmotic Stress. Ana Smolko, et al. Int J Mol Sci. 2021 Aug;22(15):7993. PMC8348202, F1
Automatic matches of the figure's words to Homo sapiens gene names (unchecked): LAX1, PIN4, PIN1, ASB1, NIT2, NIT1, GPX2, ABCC8, PDZD2, TERF1, PRSS1, RANBP2, TRP-AGG2-5, TRPC1, TYRP1, SLC25A4, SLC25A6, LY6E, PPIF, CYP3A4, CYP3A43, CYP3A5, CYP3A7, AOC2, AOC1, TPM2, IGHD4-11, TAAR1, TAAR2, AA06, FGD1, TRA, THRA, TRAC

Caption: Scheme of IAA metabolism in Arabidopsis thaliana (Arabidopsis). The pathways involved in auxin metabolism in Arabidopsis are based on the KEGG pathways [] and data published in [,,,,,,]. The darker blue panel shows pathways specific for Arabidopsis, Brassica, and Sinapis []. Yellow and pink panels indicate pathways for IAA degradation [] and IAA conjugation [], respectively. The contribution of the IBA to IAA conversion to the active IAA pool is illustrated by the orange panel []. The green panel shows the synthesis of tryptophan from the precursor chorismate via the shikimate pathway []. Dashed arrows indicate pathways that may contain multiple enzymatic steps, and where the genes/enzymes are not known. ANT, anthranilate; IAA, indole-3-acetic acid; IAAld, indole-3-acetaldehyde; IAEt, indole-3-acetethanol; IAM, indole-3-acetamide; IAN, indole-3-acetonitrile; IAOx, indole-3- acetaldoxime; IBA, indole-3-butyric acid; IBA-Glc, indole-3-butyryl-1-O-β-d-glucose; IPyA, indole-3-pyruvic acid; MeIAA, indole-3-acetic acid methyl ester; oxIAA, 2-oxoindole-3-acetic acid; oxIAA-Glc, 2-oxoindole-3-acetyl-1-O-β-d-glucose; TRA, tryptamine.
